Protein: Pik3r3 (phosphoinositide-3-kinase regulatory subunit 3)
Species: Rattus norvegicus
Database: PhosphoSitePlus regulatory sites
Protein type: Kinase, lipid; Motility/polarity/chemotaxis
UniProt: Q63789

Modified sites with a known effect (1):
- Y199 phosphorylation: SKEYDRLyEEYTRTS | domain PI3K_P85_iSH2 | process: apoptosis, inhibited; signaling pathway regulation | note: JNK/PI3K/Akt pathway | PMID 24481440
